hsa-miR-5187-3p
Homo sapiens, miRTarBase

Content: experimentally tested microRNA to target interactions; genes are those of the organism named

Weak evidence from HITS-CLIP, PMID 19536157 (2):
- RBX1 (ring-box 1)
- ATP6V1C1 (ATPase H+ transporting V1 subunit C1)

Weak evidence from HITS-CLIP, PMID 23313552 (1):
SELENOI

Weak evidence from HITS-CLIP, PMID 23824327 (10):
ARHGAP18 BHLHE40 GJD3 GUF1 PHF3 RAB8A SAMD4A SPATS2 TEAD1 TLX1

Weak evidence from HITS-CLIP, PMID 24906430 (2):
ERBB2, MATCAP1

Weak evidence from HITS-CLIP, PMID 27418678 (2):
RAI1, SYAP1

Weak evidence from PAR-CLIP, PMID 20371350 (2):
MSH6, PAGR1

Weak evidence from PAR-CLIP, PMID 21572407 (5):
FRS2 GEMIN2 PISD SOBP USP14

Weak evidence from PAR-CLIP, PMID 22012620 (5):
- JADE1 (jade family PHD finger 1)
- FNBP1 (formin binding protein 1)
- ABCD2 (ATP binding cassette subfamily D member 2)
- MARCHF6 (membrane associated ring-CH-type finger 6)
- FADS6 (fatty acid desaturase 6)

Weak evidence from PAR-CLIP, PMID 22100165 (6):
WNT5A, TSC22D2, PEX2, FAM9C, SMC3, DTWD2

Weak evidence from PAR-CLIP, PMID 22291592 (2):
FEM1C HEMK2

Weak evidence from PAR-CLIP, PMID 23446348 (6):
DDX3X, ATAD5, FOXN2, PSD3, SEPTIN2, TMEM100

Weak evidence from PAR-CLIP, PMID 23592263 (4):
PLAGL2, LPP, PRICKLE4, IL20RB

Weak evidence from PAR-CLIP, PMID 26701625 (1):
NLGN2

Weak evidence from PAR-CLIP, PMID 27292025 (2):
ATOX1, ZDHHC23
